XMP biosynthesis via salvage pathway in Bifidobacterium longum subsp. infantis (strain ATCC 15697 / DSM 20088 / JCM 1222 / NCTC 11817 / S12)

Class: Purine metabolism

Sub-pathway: XMP from xanthine
Step 1 of 1: Xanthine phosphoribosyltransferase, gene xpt (Blon_1617), UniProt B7GSB6, EC 2.4.2.22
  XMP + diphosphate = xanthine + 5-phospho-alpha-D-ribose 1-diphosphate [RHEA:10800]
  Location: Cytoplasm
  Function: Converts the preformed base xanthine, a product of nucleic acid breakdown, to xanthosine 5'-monophosphate (XMP), so it can be reused for RNA or DNA synthesis.
  Evidence for the pathway: by sequence model
